Reaction: D-glucose + ATP = ADP + Glycogen + phosphate
Not balanced or not checked.
Compounds:
- D-glucose (MNXM1364061; chebi:4167), C6H12O6, charge 0, SMILES OC[C@H]1OC(O)[C@H](O)[C@@H](O)[C@@H]1O
- ATP (MNXM3; chebi:30616), C10H12N5O13P3, charge -4, SMILES NC1=NC=NC2=C1N=CN2[C@@H]1O[C@H](COP(=O)([O-])OP(=O)([O-])OP(=O)([O-])[O-])[C@@H](O)[C@H]1O
- ADP (MNXM40333; chebi:456216), C10H12N5O10P2, charge -3, SMILES NC1=NC=NC2=C1N=CN2[C@@H]1O[C@H](COP(=O)([O-])OP(=O)([O-])[O-])[C@@H](O)[C@H]1O
- Glycogen (MNXM738131; keggC:C00182), C24H42O21, charge 0, SMILES OC[C@H]1O[C@H](OC[C@H]2O[C@H](O[C@H]3[C@H](O)[C@@H](O)[C@@H](O)O[C@@H]3CO)[C@H](O)[C@@H](O)[C@@H]2O[C@H]2O[C@H](CO)[C@@H](O)[C@H](O)[C@H]2O)[C@H](O)[C@@H](O)[C@@H]1O
- phosphate (MNXM9; chebi:43474), HO4P, charge -2, SMILES [H]OP(=O)([O-])[O-]

The same reaction in each source database:
- ModelSEED: ATP + D-Glucose = ADP + Phosphate + H+ + Glycogen

Names: 1,4-alpha-glucan branching enzyme; GBEZ
EC numbers: 2.4.1.18 (1,4-alpha-glucan branching enzyme)
Source identifiers: ModelSEED rxn13710
MetaNetX MNXR137662
